Kinetic measurements of one enzymatic reaction
Oncorhynchus mykiss: enzyme. Source: Palmitate movement across red and white muscle membranes of rainbow trout (PMID 12969874).
  forward direction; tissue red muscle; pH 7.4, 20 °C; Km(Palmitate) 2.6e-08 ± 6e-09 M, concentration(Palmitate) 1.1e-09 to 9.55e-08 M, Vmax 4.76e-07 ± 4.1e-08 mol s^-1 g^-1
  forward direction; tissue white muscle; pH 7.4, 20 °C; concentration(Palmitate) 1.1e-09 to 9.55e-08 M, Vmax 2.29e-07 ± 2.3e-08 mol s^-1 g^-1, Km(Palmitate) 3.3e-08 ± 8e-09 M

Reaction: Palmitate <-> Palmitate (SABIO-RK)